C1y-C2x:O2x-*:C1x+C1y-C1x+C2x; C1y-C2x:O2x-*:C1y+C1z-C2x+C1z; C8y-C8x:O2a-*:C8x+C8x-C8x+C8x
KEGG reaction class RC02029 (atom-type changes at the reaction centre, the different atoms and the matched atoms)

Substrate-product pairs:
* Tabersonine / Lochnerinine

Reactions:
* Tabersonine <=> Lochnerinine (R05886)

Pathways:
* Indole alkaloid biosynthesis (rn00901)
* Biosynthesis of secondary metabolites (rn01110)
